Organism: Homo sapiens
Source: CollecTRI2
Regulator class: other regulator or complex
Content: signed links from curated resources and from text mining of abstracts (ExTRI2); counts in brackets are statements of an increase or a decrease

Repressed targets (1):
- GLI1 (GLI family zinc finger 1): SIGNOR (0 up, 3 down); PMID 16887337

Regulator: DCAF7 (DDB1 and CUL4 associated factor 7)
